DHX30: innate immunity interactions
Curated in InnateDB. Organism: Homo sapiens.

- Complex of 11 interactors (physical association). anti tag coimmunoprecipitation, epithelial cell, embryonic kidney cell line, PMID 21903422
- Complex of 13 interactors (physical association). anti tag coimmunoprecipitation, epithelial cell, embryonic kidney cell line, PMID 21903422
- Complex of 37 interactors (physical association). anti tag coimmunoprecipitation, epithelial cell, embryonic kidney cell line, PMID 21903422
- EZH2 interacts with DHX30 (physical association). anti bait coimmunoprecipitation, epithelial cell, prostate gland, PMID 24457600; affinity chromatography technology, PMID 24457600
- RNF2 interacts with DHX30 (physical association). anti bait coimmunoprecipitation, epithelial cell, prostate gland, PMID 24457600; affinity chromatography technology, PMID 24457600
- SUZ12 interacts with DHX30 (physical association). anti bait coimmunoprecipitation, epithelial cell, prostate gland, PMID 24457600; affinity chromatography technology, PMID 24457600